TRRAP-BAF53-HAT complex

Organism: Homo sapiens

Subunits:
Actin-like protein 6A (ACTL6A, UniProt O96019). Involved in transcriptional activation and repression of select genes by chromatin remodeling (alteration of DNA-nucleosome topology). Required for maximal ATPase activity of SMARCA4/BRG1/BAF190A and for association of the SMARCA4/BRG1/BAF190A containing remodeling complex BAF with chromatin/nuclear matrix. Belongs to the neural progenitors-specific chromatin remodeling complex (npBAF complex) and is required for the proliferation of neural progenitors. During neural development a switch from a stem/progenitor to a post-mitotic chromatin remodeling mechanism occurs as neurons exit the cell cycle and become committed to their adult state. The transition from proliferating neural stem/progenitor cells to post-mitotic neurons requires a switch in subunit composition of the npBAF and nBAF complexes. As neural progenitors exit mitosis and differentiate into neurons, npBAF complexes which contain ACTL6A/BAF53A and PHF10/BAF45A, are exchanged for homologous alternative ACTL6B/BAF53B and DPF1/BAF45B or DPF3/BAF45C subunits in neuron-specific complexes (nBAF). The npBAF complex is essential for the self-renewal/proliferative capacity of the multipotent neural stem cells. The nBAF complex along with CREST plays a role regulating the activity of genes essential for dendrite growth (By similarity). Component of the NuA4 histone acetyltransferase (HAT) complex which is involved in transcriptional activation of select genes principally by acetylation of nucleosomal histones H4 and H2A. This modification may both alter nucleosome - DNA interactions and promote interaction of the modified histones with other proteins which positively regulate transcription. This complex may be required for the activation of transcriptional programs associated with oncogene and proto-oncogene mediated growth induction, tumor suppressor mediated growth arrest and replicative senescence, apoptosis, and DNA repair. NuA4 may also play a direct role in DNA repair when recruited to sites of DNA damage. Putative core component of the chromatin remodeling INO80 complex which is involved in transcriptional regulation, DNA replication and probably DNA repair.
Transformation/transcription domain-associated protein (TRRAP, UniProt Q9Y4A5). Adapter protein, which is found in various multiprotein chromatin complexes with histone acetyltransferase activity (HAT), which gives a specific tag for epigenetic transcription activation. Component of the NuA4 histone acetyltransferase complex which is responsible for acetylation of nucleosomal histones H4 and H2A. Plays a central role in MYC transcription activation, and also participates in cell transformation by MYC. Required for p53/TP53-, E2F1- and E2F4-mediated transcription activation. Also involved in transcription activation mediated by the adenovirus E1A, a viral oncoprotein that deregulates transcription of key genes. Probably acts by linking transcription factors such as E1A, MYC or E2F1 to HAT complexes such as STAGA thereby allowing transcription activation. Probably not required in the steps following histone acetylation in processes of transcription activation. May be required for the mitotic checkpoint and normal cell cycle progression. Component of a SWR1-like complex that specifically mediates the removal of histone H2A.Z/H2AFZ from the nucleosome.